A compound

Properties
Formula: C9H15N3O3R2

Reactions
Acetyl-CoA + Histone-L-lysine <=> CoA + this compound (R03552, EC 2.3.1.48)
NAD+ + this compound + H2O <=> Nicotinamide + Histone-L-lysine + O-Acetyl-ADP-ribose + H+ (R10633, EC 2.3.1.286)

Name of this compound: Histone N6-acetyl-L-lysine
KEGG compound C01997
Also called: Acetylhistone

Comment
Generic compound in reaction hierarchy

Cross-references
PubChem: 5094
